Pregnan-21-al (cpd00661) in ModelSEED biochemistry

formula C21H34O, charge 0, mass 302.0; SMILES C[C@]12CC[C@H]3[C@@H](CCC4CCCC[C@@]43C)[C@@H]1CC[C@@H]2CC=O; InChIKey UJWPMRYSXHLYMB-XFNFOBRPSA-N

Synonyms: 2-[(10,13-dimethyl-2,3,4,5,6,7,8,9,10,11,12,13,14,15,16,17-hexadecahydro-1H-cyclopenta[a]phenanthren-17-yl)]acetaldehyde

KEGG C00891; MetaCyc PREGNAN-21-AL; ChEBI 17934

Formed in:
- NAD + Pregnan-21-ol <=> NADH + H+ + Pregnan-21-al (rxn02179, EC 1.1.1.150)
Consumed in:
- NADPH + H+ + Pregnan-21-al <=> NADP + Pregnan-21-ol (rxn02180, EC 1.1.1.151)